MNXR206415: reaction in the MetaNetX namespace

Reaction: 1-(5-phospho-beta-D-ribosyl)-5-[(5-phospho-beta-D-ribosylamino)methylideneamino]imidazole-4-carboxamide (MNXM1397) = 1-(5-Phosphoribosyl)-AMP (MNXM1560727) + H2O (WATER)
Mass and charge balanced.

The same reaction in each source database:
- VMH PRAMPC: Water + 1-(5-Phosphoribosyl)-AMP => 1-(5-Phosphoribosyl)-5-[(5-phosphoribosylamino)methylideneamino]imidazole-4-carboxamide
